(R)-pantothenate biosynthesis in Geotalea uraniireducens (strain Rf4) (Geobacter uraniireducens)

Class: Cofactor biosynthesis

Sub-pathway: (R)-pantoate from 3-methyl-2-oxobutanoate
Step 1 of 2: 3-methyl-2-oxobutanoate hydroxymethyltransferase, gene panB (Gura_2078), UniProt A5G3A0, EC 2.1.2.11
  (6R)-5,10-methylene-5,6,7,8-tetrahydrofolate + 3-methyl-2-oxobutanoate + H2O = 2-dehydropantoate + (6S)-5,6,7,8-tetrahydrofolate [RHEA:11824]
  Cofactors: Mg(2+)
  Location: Cytoplasm
  Evidence for the pathway: by sequence model

Sub-pathway: beta-alanine from L-aspartate
Step 1 of 1: Aspartate 1-decarboxylase, gene panD (Gura_2080), UniProt A5G3A2, EC 4.1.1.11
  L-aspartate + H(+) = beta-alanine + CO2 [RHEA:19497]
  Cofactors: pyruvate
  Location: Cytoplasm
  Evidence for the pathway: by sequence model

Sub-pathway: (R)-pantothenate from (R)-pantoate and beta-alanine
Step 1 of 1: Pantothenate synthetase, gene panC (Gura_2079), UniProt A5G3A1, EC 6.3.2.1
  (R)-pantoate + beta-alanine + ATP = (R)-pantothenate + AMP + diphosphate + H(+) [RHEA:10912]
  Location: Cytoplasm
  Function: Catalyzes the condensation of pantoate with beta-alanine in an ATP-dependent reaction via a pantoyl-adenylate intermediate.
  Evidence for the pathway: by sequence model
